MNXR104117: alpha-ribazole 5-phosphate phosphatase

Reaction: N1-(5-Phospho-alpha-D-ribosyl)-5-hydroxybenzimidazole (MNXM7577) + H2O (WATER) = N1-(alpha-D-ribosyl)-5-hydroxybenzimidazole (MNXM7578) + phosphate (MNXM9)
Not balanced or not checked.

The same reaction in each source database:
- BiGG RZ5PP2: Phosphate + N1-(alpha-D-ribosyl)-5-hydroxybenzimidazole = H2O H2O + N1-(5-Phospho-alpha-D-ribosyl)-5-hydroxybenzimidazole
- ModelSEED rxn10597 (alpha-ribazole 5-phosphate phosphatase; RZ5PP2): H2O + N1-(5-Phospho-alpha-D-ribosyl)-5-hydroxybenzimidazole = Phosphate + N1-(alpha-D-ribosyl)-5-hydroxybenzimidazole
